EC 2.7.4.8: guanylate kinase

Reaction catalysed:
- GMP + ATP = GDP + ADP
Other names: deoxyguanylate kinase; GMP kinase; guanosine monophosphate kinase
Comments:
- dGMP can also act as acceptor.
- dATP can act as donor.
Class: Transferases (EC 2.-.-.-) > Transferring phosphorus-containing groups (EC 2.7.-.-) > Phosphotransferases with a phosphate group as acceptor (EC 2.7.4.-)
Rhea reactions: dGMP + ATP = dGDP + ADP (RHEA:12697); GMP + ATP = GDP + ADP (RHEA:20780)
Pathways recorded on its proteins:
- Purine metabolism (10)
- Pyrimidine metabolism; dTTP biosynthesis (1)

Swiss-Prot proteins (339 in 336 organisms):
- Acinetobacter baylyi (strain ATCC 33305 / BD413 / ADP1): gmk (Q6F7H0)
- Agrobacterium fabrum (strain C58 / ATCC 33970) (Agrobacterium tumefaciens (strain C58)): gmk (Q8UGD7)
- Albidiferax ferrireducens (strain ATCC BAA-621 / DSM 15236 / T118) (Rhodoferax ferrireducens): gmk (Q21TP7)
- Alcanivorax borkumensis (strain ATCC 700651 / DSM 11573 / NCIMB 13689 / SK2): gmk (Q0VT94)
- Aliivibrio fischeri (strain ATCC 700601 / ES114) (Vibrio fischeri): gmk (Q5E8P5)
- Alkalilimnicola ehrlichii (strain ATCC BAA-1101 / DSM 17681 / MLHE-1): gmk (Q0A5V3)
- Anaeromyxobacter dehalogenans (strain 2CP-C): gmk (Q2IL45)
- Anaplasma phagocytophilum (strain HZ): gmk (Q2GLF7)
- Arabidopsis thaliana (Mouse-ear cress): GK-1 (P93757), GK-2 (Q9M682), GK3 (Q94JM2)
- Aromatoleum aromaticum (strain DSM 19018 / LMG 30748 / EbN1) (Azoarcus sp. (strain EbN1)): gmk (Q5P3M0)
- Aster yellows witches'-broom phytoplasma (strain AYWB): gmk (Q2NIH1)
- Bacillus anthracis: gmk (Q81WG7)
- Bacillus cereus (strain ATCC 10987 / NRS 248): gmk (Q732K0)
- Bacillus cereus (strain ATCC 14579 / DSM 31 / CCUG 7414 / JCM 2152 / NBRC 15305 / NCIMB 9373 / NCTC 2599 / NRRL B-3711): gmk (Q819T6)
- Bacillus cereus (strain ZK / E33L): gmk (Q636F5)
- Bacillus licheniformis (strain ATCC 14580 / DSM 13 / JCM 2505 / CCUG 7422 / NBRC 12200 / NCIMB 9375 / NCTC 10341 / NRRL NRS-1264 / Gibson 46): gmk (Q65JT0)
- Bacillus subtilis (strain 168): gmk (O34328)
- Bacillus thuringiensis subsp. konkukian (strain 97-27): gmk (Q6HEU4)
- Bacteroides fragilis (strain ATCC 25285 / DSM 2151 / CCUG 4856 / JCM 11019 / LMG 10263 / NCTC 9343 / Onslow / VPI 2553 / EN-2): gmk (Q5L9N9)
- Bacteroides fragilis (strain YCH46): gmk (Q64PY1)
- Bacteroides thetaiotaomicron (strain ATCC 29148 / DSM 2079 / JCM 5827 / CCUG 10774 / NCTC 10582 / VPI-5482 / E50): gmk (Q8A677)
- Bartonella henselae (strain ATCC 49882 / DSM 28221 / CCUG 30454 / Houston 1) (Rochalimaea henselae): gmk (Q6G439)
- Bartonella quintana (strain Toulouse) (Rochalimaea quintana): gmk (Q6G053)
- Baumannia cicadellinicola subsp. Homalodisca coagulata: gmk (Q1LTY3)
- Bdellovibrio bacteriovorus (strain ATCC 15356 / DSM 50701 / NCIMB 9529 / HD100): gmk (P60549)
- Bifidobacterium longum (strain NCC 2705): gmk (Q8G813)
- Blochmanniella floridana: gmk (Q7VRJ7)
- Blochmanniella pennsylvanica (strain BPEN): gmk (Q491W5)
- Bordetella avium (strain 197N): gmk (Q2L090)
- Bordetella bronchiseptica (strain ATCC BAA-588 / NCTC 13252 / RB50) (Alcaligenes bronchisepticus): gmk (Q7WI80)
- Bordetella parapertussis (strain 12822 / ATCC BAA-587 / NCTC 13253): gmk (Q7W6B2)
- Bordetella pertussis (strain Tohama I / ATCC BAA-589 / NCTC 13251): gmk (Q7VXZ3)
- Bos taurus (Bovine): GUK1 (P46195)
- Bradyrhizobium diazoefficiens (strain JCM 10833 / BCRC 13528 / IAM 13628 / NBRC 14792 / USDA 110): gmk (Q89MV4)
- Brucella abortus (strain 2308): gmk (Q2YMJ2)
- Brucella abortus biovar 1 (strain 9-941): gmk (Q57EQ3)
- Brucella melitensis biotype 1 (strain ATCC 23456 / CCUG 17765 / NCTC 10094 / 16M): gmk (P65217)
- Brucella suis biovar 1 (strain 1330): gmk (P65218)
- Buchnera aphidicola subsp. Acyrthosiphon pisum (strain APS) (Acyrthosiphon pisum symbiotic bacterium): gmk (P57509)
- Buchnera aphidicola subsp. Baizongia pistaciae (strain Bp): gmk (Q89AC8)
- Buchnera aphidicola subsp. Schizaphis graminum (strain Sg): gmk (Q8K9C7)
- Burkholderia lata (strain ATCC 17760 / DSM 23089 / LMG 22485 / NCIMB 9086 / R18194 / 383): gmk (Q39IL2)
- Burkholderia mallei (strain ATCC 23344): gmk (Q62I00)
- Burkholderia orbicola (strain AU 1054): gmk (Q1BY73)
- Burkholderia pseudomallei (strain 1710b): gmk (Q3JPS9)
- Burkholderia pseudomallei (strain K96243): gmk (Q63RV7)
- Burkholderia thailandensis (strain ATCC 700388 / DSM 13276 / CCUG 48851 / CIP 106301 / E264): gmk (Q2SY72)
- Caldanaerobacter subterraneus subsp. tengcongensis (strain DSM 15242 / JCM 11007 / NBRC 100824 / MB4) (Thermoanaerobacter tengcongensis): gmk (Q8R9S6)
- Campylobacter jejuni (strain RM1221): gmk (Q5HTT7)
- Campylobacter jejuni subsp. jejuni serotype O:2 (strain ATCC 700819 / NCTC 11168): gmk (Q9PNB8)
- Carboxydothermus hydrogenoformans (strain ATCC BAA-161 / DSM 6008 / Z-2901): gmk (Q3AC14)
- Caulobacter vibrioides (strain ATCC 19089 / CIP 103742 / CB 15) (Caulobacter crescentus): gmk (Q9A7N9)
- Cereibacter sphaeroides (strain ATCC 17023 / DSM 158 / JCM 6121 / CCUG 31486 / LMG 2827 / NBRC 12203 / NCIMB 8253 / ATH 2.4.1.) (Rhodobacter sphaeroides): gmk (Q3J2A5)
- Chelativorans sp. (strain BNC1): gmk (Q11HG8)
- Chlamydia abortus (strain DSM 27085 / S26/3) (Chlamydophila abortus): gmk (Q5L5M1)
- Chlamydia caviae (strain ATCC VR-813 / DSM 19441 / 03DC25 / GPIC) (Chlamydophila caviae): gmk (Q822M8)
- Chlamydia felis (strain Fe/C-56) (Chlamydophila felis): gmk (Q255A8)
- Chlamydia muridarum (strain MoPn / Nigg): gmk (Q9PL09)
- Chlamydia pneumoniae (Chlamydophila pneumoniae): gmk (Q9Z961)
- Chlamydia trachomatis serovar A (strain ATCC VR-571B / DSM 19440 / HAR-13): gmk (Q3KMZ2)
- Chlamydia trachomatis serovar D (strain ATCC VR-885 / DSM 19411 / UW-3/Cx): gmk (O84033)
- Chlorobaculum tepidum (strain ATCC 49652 / DSM 12025 / NBRC 103806 / TLS) (Chlorobium tepidum): gmk (Q8KFS5)
- Chlorobium chlorochromatii (strain CaD3): gmk (Q3AQL3)
- Chlorobium luteolum (strain DSM 273 / BCRC 81028 / 2530) (Pelodictyon luteolum): gmk (Q3B204)
- Chromobacterium violaceum (strain ATCC 12472 / DSM 30191 / JCM 1249 / CCUG 213 / NBRC 12614 / NCIMB 9131 / NCTC 9757 / MK): gmk (Q7NRL1)
- Chromohalobacter israelensis (strain ATCC BAA-138 / DSM 3043 / CIP 106854 / NCIMB 13768 / 1H11) (Chromohalobacter salexigens): gmk (Q1QSI1)
- Clostridioides difficile (strain 630) (Peptoclostridium difficile): gmk (Q182S8)
- Clostridium acetobutylicum (strain ATCC 824 / DSM 792 / JCM 1419 / IAM 19013 / LMG 5710 / NBRC 13948 / NRRL B-527 / VKM B-1787 / 2291 / W): gmk (Q97ID0)
- Clostridium perfringens (strain 13 / Type A): gmk (Q8XJK8)
- Clostridium perfringens (strain ATCC 13124 / DSM 756 / JCM 1290 / NCIMB 6125 / NCTC 8237 / Type A): gmk (Q0TPK6)
- Clostridium perfringens (strain SM101 / Type A): gmk (Q0SS73)
- Clostridium tetani (strain Massachusetts / E88): gmk (Q895Q5)
- Colwellia psychrerythraea (strain 34H / ATCC BAA-681) (Vibrio psychroerythus): gmk (Q47UB3)
- Corynebacterium diphtheriae (strain ATCC 700971 / NCTC 13129 / Biotype gravis): gmk (P60550)
- Corynebacterium efficiens (strain DSM 44549 / YS-314 / AJ 12310 / JCM 11189 / NBRC 100395): gmk (Q8FT45)
- Corynebacterium glutamicum (strain ATCC 13032 / DSM 20300 / JCM 1318 / BCRC 11384 / CCUG 27702 / LMG 3730 / NBRC 12168 / NCIMB 10025 / NRRL B-2784 / 534): gmk (Q8NQ42)
- Corynebacterium jeikeium (strain K411): gmk (Q4JVH4)
- Coxiella burnetii (strain RSA 493 / Nine Mile phase I): gmk (Q83EL7)
- Cupriavidus metallidurans (strain ATCC 43123 / DSM 2839 / NBRC 102507 / CH34) (Ralstonia metallidurans): gmk (Q1LQ34)
- Cupriavidus pinatubonensis (strain JMP 134 / LMG 1197) (Cupriavidus necator (strain JMP 134)): gmk (Q46YE8)
- Cutibacterium acnes (strain DSM 16379 / KPA171202) (Propionibacterium acnes): gmk (Q6A8H6)
- Cytophaga hutchinsonii (strain ATCC 33406 / DSM 1761 / CIP 103989 / NBRC 15051 / NCIMB 9469 / D465): gmk (Q11XI0)
- Dechloromonas aromatica (strain RCB): gmk (Q479A8)
- Dehalococcoides mccartyi (strain ATCC BAA-2266 / KCTC 15142 / 195) (Dehalococcoides ethenogenes (strain 195)): gmk (Q3ZAF9)
- Dehalococcoides mccartyi (strain CBDB1): gmk (Q3ZWD8)
- Deinococcus geothermalis (strain DSM 11300 / CIP 105573 / AG-3a): gmk (Q1IW06)
- Deinococcus radiodurans (strain ATCC 13939 / DSM 20539 / JCM 16871 / CCUG 27074 / LMG 4051 / NBRC 15346 / NCIMB 9279 / VKM B-1422 / R1): gmk (Q9RS38)
- Desulfitobacterium hafniense (strain Y51): gmk (Q24TX4)
- Desulfotalea psychrophila (strain LSv54 / DSM 12343): gmk (Q6AJ91)
- Dictyostelium discoideum (Social amoeba): guk1 (Q54XF2)
- Ehrlichia canis (strain Jake): gmk (Q3YRE2)
- Ehrlichia chaffeensis (strain ATCC CRL-10679 / Arkansas): gmk (Q2GHE0)
- Ehrlichia ruminantium (strain Gardel): gmk (Q5FFZ9)
- Ehrlichia ruminantium (strain Welgevonden): gmk (Q5HAK7)
- Ehrlichia sennetsu (strain ATCC VR-367 / Miyayama) (Neorickettsia sennetsu): gmk (Q2GD44)
- Enterococcus faecalis (strain ATCC 700802 / V583): gmk (Q82ZD5)
- Escherichia coli (strain K12): gmk (P60546)
- Escherichia coli (strain UTI89 / UPEC): gmk (Q1R4U3)
- Escherichia coli O157:H7: gmk (Q8XD88)
- Escherichia coli O6:H1 (strain CFT073 / ATCC 700928 / UPEC): gmk (P60547)
- Escherichia coli O6:K15:H31 (strain 536 / UPEC): gmk (Q0TBG1)
- Francisella tularensis subsp. holarctica (strain LVS): gmk (Q2A2K6)
- Francisella tularensis subsp. holarctica (strain OSU18): gmk (Q0BL54)
- Francisella tularensis subsp. tularensis (strain FSC 198): gmk (Q14GD9)
- Francisella tularensis subsp. tularensis (strain SCHU S4 / Schu 4): gmk (Q5NEY6)
- Frankia casuarinae (strain DSM 45818 / CECT 9043 / HFP020203 / CcI3): gmk (Q2J840)
- Fusobacterium nucleatum subsp. nucleatum (strain ATCC 25586 / DSM 15643 / BCRC 10681 / CIP 101130 / JCM 8532 / KCTC 2640 / LMG 13131 / VPI 4355): gmk (Q8RHI9)
- Geobacillus kaustophilus (strain HTA426): gmk (Q5L0S8)
- Geobacter metallireducens (strain ATCC 53774 / DSM 7210 / GS-15): gmk (Q39T72)
- Geobacter sulfurreducens (strain ATCC 51573 / DSM 12127 / PCA): gmk (P60551)
- Gloeobacter violaceus (strain ATCC 29082 / PCC 7421): gmk (Q7NK59)
- Gluconobacter oxydans (strain 621H) (Gluconobacter suboxydans): gmk (Q5FS85)
- Granulibacter bethesdensis (strain ATCC BAA-1260 / CGDNIH1): gmk (Q0BPZ9)
- Haemophilus ducreyi (strain 35000HP / ATCC 700724): gmk (Q7VKP3)
- Haemophilus influenzae (strain 86-028NP): gmk (Q4QJK3)
- Haemophilus influenzae (strain ATCC 51907 / DSM 11121 / KW20 / Rd): gmk (P44310)
- Hahella chejuensis (strain KCTC 2396): gmk (Q2S8R2)
- Halalkalibacterium halodurans (strain ATCC BAA-125 / DSM 18197 / FERM 7344 / JCM 9153 / C-125) (Bacillus halodurans): gmk (Q9K9Y2)
- Helicobacter hepaticus (strain ATCC 51449 / 3B1): gmk (Q7VIA1)
- Helicobacter pylori (strain ATCC 700392 / 26695) (Campylobacter pylori): gmk (P56103)
- Helicobacter pylori (strain HPAG1): gmk (Q1CUI1)
- Helicobacter pylori (strain J99 / ATCC 700824) (Campylobacter pylori J99): gmk (Q9ZMB7)
- Histophilus somni (strain 129Pt) (Haemophilus somnus): gmk (Q0I5L8)
- Homo sapiens (Human): GUK1 (Q16774)
- Hydrogenovibrio crunogenus (strain DSM 25203 / XCL-2) (Thiomicrospira crunogena): gmk (Q31DP7)
- Hyphomonas neptunium (strain ATCC 15444): gmk (Q0C093)
- Idiomarina loihiensis (strain ATCC BAA-735 / DSM 15497 / L2-TR): gmk (Q5QYH9)
- Jannaschia sp. (strain CCS1): gmk (Q28PK5)
- Koribacter versatilis (strain Ellin345): gmk (Q1IK22)
- Lactiplantibacillus plantarum (strain ATCC BAA-793 / NCIMB 8826 / WCFS1) (Lactobacillus plantarum): gmk (Q88WL7)
- Lactobacillus acidophilus (strain ATCC 700396 / NCK56 / N2 / NCFM): gmk (Q5FJH2)
- Lactobacillus delbrueckii subsp. bulgaricus (strain ATCC 11842 / DSM 20081 / BCRC 10696 / JCM 1002 / NBRC 13953 / NCIMB 11778 / NCTC 12712 / WDCM 00102 / Lb 14): gmk (Q1G9H8)
- Lactobacillus johnsonii (strain CNCM I-12250 / La1 / NCC 533): gmk (P60552)
- Lactococcus lactis subsp. lactis (strain IL1403) (Streptococcus lactis): gmk (Q9CEE3)
- Latilactobacillus sakei subsp. sakei (strain 23K) (Lactobacillus sakei subsp. sakei): gmk (Q38XU0)
- Lawsonia intracellularis (strain PHE/MN1-00): gmk (Q1MRL0)
- Legionella pneumophila (strain Lens): gmk (Q5WV30)
- Legionella pneumophila (strain Paris): gmk (Q5X3P2)
- Legionella pneumophila subsp. pneumophila (strain Philadelphia 1 / ATCC 33152 / DSM 7513): gmk (Q5ZTZ8)
- Leifsonia xyli subsp. xyli (strain CTCB07): gmk (Q6AF82)
- Ligilactobacillus salivarius (strain UCC118) (Lactobacillus salivarius): gmk (Q1WUB5)
- Listeria innocua serovar 6a (strain ATCC BAA-680 / CLIP 11262): gmk (Q92AI1)
- Listeria monocytogenes serotype 4b (strain F2365): gmk (Q71YI9)
- Listeria monocytogenes serovar 1/2a (strain ATCC BAA-679 / EGD-e): gmk (Q8Y672)
- Malacoplasma penetrans (strain HF-2) (Mycoplasma penetrans): gmk (Q8EVJ9)
- Mannheimia succiniciproducens (strain KCTC 0769BP / MBEL55E): gmk (Q65RR5)
- Maricaulis maris (strain MCS10) (Caulobacter maris): gmk (Q0AQC4)
- Mesomycoplasma hyopneumoniae (strain 232) (Mycoplasma hyopneumoniae): gmk (Q601H3)
- Mesomycoplasma hyopneumoniae (strain 7448) (Mycoplasma hyopneumoniae): gmk (Q4A8L2)
- Mesomycoplasma hyopneumoniae (strain J / ATCC 25934 / NCTC 10110) (Mycoplasma hyopneumoniae): gmk (Q4AAI1)
- Mesoplasma florum (strain ATCC 33453 / NBRC 100688 / NCTC 11704 / L1) (Acholeplasma florum): gmk (Q6F1S1)
- Mesorhizobium japonicum (strain LMG 29417 / CECT 9101 / MAFF 303099) (Mesorhizobium loti (strain MAFF 303099)): gmk (Q984S9)
- Methylobacillus flagellatus (strain ATCC 51484 / DSM 6875 / VKM B-1610 / KT): gmk (Q1GXB9)
- Methylococcus capsulatus (strain ATCC 33009 / NCIMB 11132 / Bath): gmk (Q602T6)
- Mus musculus (Mouse): Guk1 (Q64520)
- Mycobacterium bovis (strain ATCC BAA-935 / AF2122/97): gmk (P0A5I5)
- Mycobacterium leprae (strain TN): gmk (Q9CCQ7)
- Mycobacterium sp. (strain MCS): gmk (Q1B9F6)
- Mycobacterium tuberculosis (strain ATCC 25618 / H37Rv): gmk (P9WKE9)
- Mycobacterium tuberculosis (strain CDC 1551 / Oshkosh): gmk (P9WKE8)
- Mycolicibacterium paratuberculosis (strain ATCC BAA-968 / K-10) (Mycobacterium paratuberculosis): gmk (P60553)
- Mycoplasma capricolum subsp. capricolum (strain California kid / ATCC 27343 / NCTC 10154): gmk (Q2SSR8)
- Mycoplasma mobile (strain ATCC 43663 / 163K / NCTC 11711) (Mesomycoplasma mobile): gmk (Q6KH87)
- Mycoplasma mycoides subsp. mycoides SC (strain CCUG 32753 / NCTC 10114 / PG1): gmk (Q6MU25)
- Mycoplasmoides gallisepticum (strain R(low / passage 15 / clone 2)) (Mycoplasma gallisepticum): gmk (Q9KX62)
- Mycoplasmoides genitalium (strain ATCC 33530 / DSM 19775 / NCTC 10195 / G37) (Mycoplasma genitalium): gmk (P47353)
- Mycoplasmoides pneumoniae (strain ATCC 29342 / M129 / Subtype 1) (Mycoplasma pneumoniae): gmk (P75526)
- Mycoplasmopsis pulmonis (strain UAB CTIP) (Mycoplasma pulmonis): gmk (Q98PN5)
- Mycoplasmopsis synoviae (strain 53) (Mycoplasma synoviae): gmk (Q4A6S7)
- Myxococcus xanthus (strain DK1622): gmk (Q1D3A6)
- Neisseria gonorrhoeae (strain ATCC 700825 / FA 1090): gmk (Q5F775)
- Neisseria meningitidis serogroup A / serotype 4A (strain DSM 15465 / Z2491): gmk (Q9JT96)
- Neisseria meningitidis serogroup B (strain ATCC BAA-335 / MC58): gmk (Q9JYB5)
- Nitratidesulfovibrio vulgaris (strain ATCC 29579 / DSM 644 / CCUG 34227 / NCIMB 8303 / VKM B-1760 / Hildenborough) (Desulfovibrio vulgaris): gmk (Q72DM9)
- Nitrobacter hamburgensis (strain DSM 10229 / NCIMB 13809 / X14): gmk (Q1QKV7)
- Nitrobacter winogradskyi (strain ATCC 25391 / DSM 10237 / CIP 104748 / NCIMB 11846 / Nb-255): gmk (Q3SRZ7)
- Nitrosococcus oceani (strain ATCC 19707 / BCRC 17464 / JCM 30415 / NCIMB 11848 / C-107): gmk (Q3JBT3)
- Nitrosomonas europaea (strain ATCC 19718 / CIP 103999 / KCTC 2705 / NBRC 14298): gmk (Q82SQ3)
- Nitrosospira multiformis (strain ATCC 25196 / NCIMB 11849 / C 71): gmk (Q2YD10)
- Nocardia farcinica (strain IFM 10152): gmk (Q5YTM7)
- Nostoc sp. (strain PCC 7120 / SAG 25.82 / UTEX 2576): gmk (Q8Z0I7)
- Novosphingobium aromaticivorans (strain ATCC 700278 / DSM 12444 / CCUG 56034 / CIP 105152 / NBRC 16084 / F199): gmk (Q2G9M5)
- Oceanobacillus iheyensis (strain DSM 14371 / CIP 107618 / JCM 11309 / KCTC 3954 / HTE831): gmk (Q8ER28)
- Oleidesulfovibrio alaskensis (strain ATCC BAA-1058 / DSM 17464 / G20) (Desulfovibrio alaskensis): gmk (Q30XT1)
- Onion yellows phytoplasma (strain OY-M): gmk (P60554)
- Oryza sativa subsp. japonica (Rice): GK1 (Q2QPW1), V2 (Q10M74)
- Paraburkholderia xenovorans (strain LB400): gmk (Q13V49)
- Paramagnetospirillum magneticum (strain ATCC 700264 / AMB-1) (Magnetospirillum magneticum): gmk (Q2W9C3)
- Parasynechococcus marenigrum (strain WH8102): gmk (Q7U570)
- Pasteurella multocida (strain Pm70): gmk (P57888)
- Pectobacterium atrosepticum (strain SCRI 1043 / ATCC BAA-672) (Erwinia carotovora subsp. atroseptica): gmk (Q6DB60)
- Pelagibacter ubique (strain HTCC1062): gmk (Q4FMR1)
- Photobacterium profundum (strain SS9): gmk (Q6LVP5)
- Photorhabdus laumondii subsp. laumondii (strain DSM 15139 / CIP 105565 / TT01) (Photorhabdus luminescens subsp. laumondii): gmk (Q7N9P2)
- Plasmodium falciparum (isolate 3D7): TMK (Q8I4S1)
- Polaromonas sp. (strain JS666 / ATCC BAA-500): gmk (Q12DV7)
- Porphyromonas gingivalis (strain ATCC BAA-308 / W83): gmk (Q7MWS7)
- Prochlorococcus marinus (strain MIT 9312): gmk (Q31C67)
- Prochlorococcus marinus (strain MIT 9313): gmk (P60555)
- Prochlorococcus marinus (strain NATL2A): gmk (Q46GV6)
- Prochlorococcus marinus (strain SARG / CCMP1375 / SS120): gmk (Q7VDB6)
- Prochlorococcus marinus subsp. pastoris (strain CCMP1986 / NIES-2087 / MED4): gmk (Q7V2K9)
- Protochlamydia amoebophila (strain UWE25): gmk (Q6MDG3)
- Pseudoalteromonas atlantica (strain T6c / ATCC BAA-1087): gmk (Q15Z10)
- Pseudoalteromonas translucida (strain TAC 125): gmk (Q3IJH8)
- Pseudomonas aeruginosa (strain ATCC 15692 / DSM 22644 / CIP 104116 / JCM 14847 / LMG 12228 / 1C / PRS 101 / PAO1): gmk (Q9HTM2)
- Pseudomonas fluorescens (strain ATCC BAA-477 / NRRL B-23932 / Pf-5): gmk (Q4K3R4)
- Pseudomonas fluorescens (strain Pf0-1): gmk (Q3K4L8)
- Pseudomonas putida (strain ATCC 47054 / DSM 6125 / CFBP 8728 / NCIMB 11950 / KT2440): gmk (Q88C87)
- Pseudomonas savastanoi pv. phaseolicola (strain 1448A / Race 6) (Pseudomonas syringae pv. phaseolicola (strain 1448A / Race 6)): gmk (Q48Q15)
- Pseudomonas syringae pv. syringae (strain B728a): gmk (Q4ZZY8)
- Pseudomonas syringae pv. tomato (strain ATCC BAA-871 / DC3000): gmk (Q88BE2)
- Psychrobacter arcticus (strain DSM 17307 / VKM B-2377 / 273-4): gmk (Q4FQY7)
- Psychrobacter cryohalolentis (strain ATCC BAA-1226 / DSM 17306 / VKM B-2378 / K5): gmk (Q1Q973)
- Ralstonia nicotianae (strain ATCC BAA-1114 / GMI1000) (Ralstonia solanacearum): gmk (Q8XXF9)
- Rhizobium etli (strain ATCC 51251 / DSM 11541 / JCM 21823 / NBRC 15573 / CFN 42): gmk (Q2KA85)
- Rhizobium johnstonii (strain DSM 114642 / LMG 32736 / 3841) (Rhizobium leguminosarum bv. viciae): gmk (Q1MJ02)
- Rhizobium meliloti (strain 1021) (Ensifer meliloti) (Sinorhizobium meliloti): gmk (Q92QZ2)
- Rhodococcus jostii (strain RHA1): gmk (Q0S0L7)
- Rhodopirellula baltica (strain DSM 10527 / NCIMB 13988 / SH1): gmk (Q7UP92)
- Rhodopseudomonas palustris (strain ATCC BAA-98 / CGA009): gmk (P60556)
- Rhodopseudomonas palustris (strain BisB18): gmk (Q215S7)
- Rhodopseudomonas palustris (strain BisB5): gmk (Q135N9)
- Rhodopseudomonas palustris (strain HaA2): gmk (Q2IX83)
- Rhodospirillum rubrum (strain ATCC 11170 / ATH 1.1.1 / DSM 467 / LMG 4362 / NCIMB 8255 / S1): gmk (Q2RXB1)
- Rickettsia bellii (strain RML369-C): gmk (Q1RK99)
- Rickettsia conorii (strain ATCC VR-613 / Malish 7): gmk (Q92GC9)
- Rickettsia felis (strain ATCC VR-1525 / URRWXCal2) (Rickettsia azadi): gmk (Q4UK55)
- Rickettsia prowazekii (strain Madrid E): gmk (Q9ZCH7)
- Rickettsia typhi (strain ATCC VR-144 / Wilmington): gmk (Q68VY3)
- Roseobacter denitrificans (strain ATCC 33942 / OCh 114) (Erythrobacter sp. (strain OCh 114)) (Roseobacter denitrificans): gmk (Q166A7)
- Rubrobacter xylanophilus (strain DSM 9941 / JCM 11954 / NBRC 16129 / PRD-1): gmk (Q1AVZ3)
- Ruegeria pomeroyi (strain ATCC 700808 / DSM 15171 / DSS-3) (Silicibacter pomeroyi): gmk (Q5LS25)
- Ruegeria sp. (strain TM1040) (Silicibacter sp.): gmk (Q1GH67)
- Saccharomyces cerevisiae (strain ATCC 204508 / S288c) (Baker's yeast): GUK1 (P15454)
- Saccharophagus degradans (strain 2-40 / ATCC 43961 / DSM 17024): gmk (Q21EC9)
- Salinibacter ruber (strain DSM 13855 / M31): gmk (Q2S6J5)
- Salmonella choleraesuis (strain SC-B67): gmk (Q57I92)
- Salmonella paratyphi A (strain ATCC 9150 / SARB42): gmk (Q5PC40)
- Salmonella typhi: gmk (Q8Z2H9)
- Salmonella typhimurium (strain LT2 / SGSC1412 / ATCC 700720): gmk (Q9X6M5)
- Schizosaccharomyces pombe (strain 972 / ATCC 24843) (Fission yeast): SPBC1198.05 (Q9P6I5)
- Shewanella denitrificans (strain OS217 / ATCC BAA-1090 / DSM 15013): gmk (Q12IL8)
- Shewanella frigidimarina (strain NCIMB 400): gmk (Q088T7)
- Shewanella oneidensis (strain ATCC 700550 / JCM 31522 / CIP 106686 / LMG 19005 / NCIMB 14063 / MR-1): gmk (Q8EJU6)
- Shewanella sp. (strain MR-4): gmk (Q0HE40)
- Shewanella sp. (strain MR-7): gmk (Q0HZX1)
- Shewanella violacea (strain JCM 10179 / CIP 106290 / LMG 19151 / DSS12): gmk (Q7WZE5)
- Shigella boydii serotype 4 (strain Sb227): gmk (Q31UQ6)
- Shigella dysenteriae serotype 1 (strain Sd197): gmk (Q329K8)
- Shigella flexneri: gmk (P60548)
- Shigella sonnei (strain Ss046): gmk (Q3YW11)
- Shouchella clausii (strain KSM-K16) (Alkalihalobacillus clausii): gmk (Q5WFK3)
- Sodalis glossinidius (strain morsitans): gmk (Q2NQS9)
- Sphingopyxis alaskensis (strain DSM 13593 / LMG 18877 / RB2256) (Sphingomonas alaskensis): gmk (Q1GNB4)
- Staphylococcus aureus (strain COL): gmk (Q5HGM3)
- Staphylococcus aureus (strain MRSA252): gmk (Q6GHM6)
- Staphylococcus aureus (strain MSSA476): gmk (Q6GA04)
- Staphylococcus aureus (strain MW2): gmk (Q8NX22)
- Staphylococcus aureus (strain Mu50 / ATCC 700699): gmk (P65219)
- Staphylococcus aureus (strain N315): gmk (P99176)
- Staphylococcus aureus (strain NCTC 8325 / PS 47): gmk (Q2G1U0)
- Staphylococcus aureus (strain USA300): gmk (Q2FHM9)
- Staphylococcus aureus (strain bovine RF122 / ET3-1): gmk (Q2YXF9)
- Staphylococcus epidermidis: gmk (P0C0M8)
- Staphylococcus epidermidis (strain ATCC 12228 / FDA PCI 1200): gmk (P0C0M9)
- Staphylococcus epidermidis (strain ATCC 35984 / DSM 28319 / BCRC 17069 / CCUG 31568 / BM 3577 / RP62A): gmk (Q5HPY1)
- Staphylococcus haemolyticus (strain JCSC1435): gmk (Q4L5R1)
- Staphylococcus saprophyticus subsp. saprophyticus (strain ATCC 15305 / DSM 20229 / NCIMB 8711 / NCTC 7292 / S-41): gmk (Q49WZ1)
- Streptococcus agalactiae serotype III (strain NEM316): gmk (P65220)
- Streptococcus agalactiae serotype Ia (strain ATCC 27591 / A909 / CDC SS700): gmk (Q3K368)
- Streptococcus agalactiae serotype V (strain ATCC BAA-611 / 2603 V/R): gmk (P65221)
- Streptococcus mutans serotype c (strain ATCC 700610 / UA159): gmk (Q8DVK6)
- Streptococcus pneumoniae (strain ATCC BAA-255 / R6): gmk (Q8DNR5)
- Streptococcus pneumoniae serotype 4 (strain ATCC BAA-334 / TIGR4): gmk (Q97PA3)
- Streptococcus pyogenes serotype M1: gmk (Q99YM5)
- Streptococcus pyogenes serotype M12 (strain MGAS2096): gmk (Q1JAJ4)
- Streptococcus pyogenes serotype M12 (strain MGAS9429): gmk (Q1JKP6)
- Streptococcus pyogenes serotype M18 (strain MGAS8232): gmk (P65223)
- Streptococcus pyogenes serotype M2 (strain MGAS10270): gmk (Q1JFN7)
- Streptococcus pyogenes serotype M28 (strain MGAS6180): gmk (Q48S18)
- Streptococcus pyogenes serotype M3 (strain ATCC BAA-595 / MGAS315): gmk (P0DB94)
- Streptococcus pyogenes serotype M3 (strain SSI-1): gmk (P0DB95)
- Streptococcus pyogenes serotype M4 (strain MGAS10750): gmk (Q1J5I6)
- Streptococcus pyogenes serotype M6 (strain ATCC BAA-946 / MGAS10394): gmk (Q5XAP1)
- Streptococcus thermophilus (strain ATCC BAA-250 / LMG 18311): gmk (Q5M3I4)
- Streptococcus thermophilus (strain CNRZ 1066): gmk (Q5LYX1)
- Streptomyces avermitilis (strain ATCC 31267 / DSM 46492 / JCM 5070 / NBRC 14893 / NCIMB 12804 / NRRL 8165 / MA-4680): gmk (Q827Q3)
- Streptomyces coelicolor (strain ATCC BAA-471 / A3(2) / M145): gmk (Q9KXS0)
- Streptomyces kasugaensis: gmk (Q8GAU4)
- Sulfurimonas denitrificans (strain ATCC 33889 / DSM 1251) (Thiomicrospira denitrificans (strain ATCC 33889 / DSM 1251)): gmk (Q30PL1)
- Sus scrofa (Pig): GUK1 (P31006)
- Symbiobacterium thermophilum (strain DSM 24528 / JCM 14929 / IAM 14863 / T): gmk (Q67PR9)
- Synechococcus elongatus (strain ATCC 33912 / PCC 7942 / FACHB-805) (Anacystis nidulans R2): gmk (Q8KPQ7)
- Synechococcus sp. (strain ATCC 27144 / PCC 6301 / SAUG 1402/1) (Anacystis nidulans): gmk (Q5N570)
- Synechococcus sp. (strain CC9311): gmk (Q0I868)
- Synechococcus sp. (strain CC9605): gmk (Q3ALX6)
- Synechococcus sp. (strain CC9902): gmk (Q3AWM1)
- Synechococcus sp. (strain JA-2-3B'a(2-13)) (Cyanobacteria bacterium Yellowstone B-Prime): gmk (Q2JQ59)
- Synechococcus sp. (strain JA-3-3Ab) (Cyanobacteria bacterium Yellowstone A-Prime): gmk (Q2JQB9)
- Synechocystis sp. (strain ATCC 27184 / PCC 6803 / Kazusa): gmk (P72648)
- Syntrophomonas wolfei subsp. wolfei (strain DSM 2245B / Goettingen): gmk (Q0AXK8)
- Syntrophotalea carbinolica (strain DSM 2380 / NBRC 103641 / GraBd1) (Pelobacter carbinolicus): gmk (Q3A523)
- Syntrophus aciditrophicus (strain SB): gmk (Q2LQ62)
- Thermobifida fusca (strain YX): gmk (Q47R17)
- Thermosynechococcus vestitus (strain NIES-2133 / IAM M-273 / BP-1): gmk (Q8DMQ7)
- Thermotoga maritima (strain ATCC 43589 / DSM 3109 / JCM 10099 / NBRC 100826 / MSB8): gmk (Q9X215)
- Thermus thermophilus (strain ATCC 27634 / DSM 579 / HB8): gmk (Q5SI18)
- Thermus thermophilus (strain ATCC BAA-163 / DSM 7039 / HB27): gmk (Q72ID5)
- Thiobacillus denitrificans (strain ATCC 25259 / T1): gmk (Q3SLI4)
- Trichodesmium erythraeum (strain IMS101): gmk (Q110R6)
- Trichormus variabilis (strain ATCC 29413 / PCC 7937) (Anabaena variabilis): gmk (Q3MD38)
- Tropheryma whipplei (strain TW08/27) (Whipple's bacillus): gmk (Q83HT8)
- Tropheryma whipplei (strain Twist) (Whipple's bacillus): gmk (Q83GE3)
- Ureaplasma parvum serovar 3 (strain ATCC 700970): gmk (Q9PQS9)
- Vibrio cholerae serotype O1 (strain ATCC 39315 / El Tor Inaba N16961): gmk (Q9KNM4)
- Vibrio parahaemolyticus serotype O3:K6 (strain RIMD 2210633): gmk (Q87TA9)
- Vibrio vulnificus (strain CMCP6): gmk (Q8DDV6)
- Vibrio vulnificus (strain YJ016): gmk (Q7MPW9)
- Wigglesworthia glossinidia brevipalpis: gmk (Q8D2E8)
- Wolbachia pipientis wMel: gmk (Q73HV1)
- Wolbachia sp. subsp. Brugia malayi (strain TRS): gmk (Q5GS56)
- Wolinella succinogenes (strain ATCC 29543 / DSM 1740 / CCUG 13145 / JCM 31913 / LMG 7466 / NCTC 11488 / FDC 602W) (Vibrio succinogenes): gmk (Q7MAK5)
- Xanthomonas campestris pv. campestris (strain 8004): gmk (Q4UY41)
- Xanthomonas campestris pv. campestris (strain ATCC 33913 / DSM 3586 / NCPPB 528 / LMG 568 / P 25): gmk (Q8P5T7)
- Xanthomonas citri pv. citri (strain 306): gmk (Q8PH65)
- Xanthomonas euvesicatoria pv. vesicatoria (strain 85-10) (Xanthomonas campestris pv. vesicatoria): gmk (Q3BPS0)
- Xanthomonas oryzae pv. oryzae (strain KACC10331 / KXO85): gmk (Q5H3S2)
- Xanthomonas oryzae pv. oryzae (strain MAFF 311018): gmk (Q2P6N0)
- Xylella fastidiosa (strain 9a5c): gmk (Q9PD76)
- Xylella fastidiosa (strain Temecula1 / ATCC 700964): gmk (Q87DG5)
- Yersinia pestis: gmk (Q8ZJQ2)
- Yersinia pestis bv. Antiqua (strain Antiqua): gmk (Q1C258)
- Yersinia pestis bv. Antiqua (strain Nepal516): gmk (Q1CCZ3)
- Yersinia pseudotuberculosis serotype I (strain IP32953): gmk (Q66GE5)
- Zymomonas mobilis subsp. mobilis (strain ATCC 31821 / ZM4 / CP4): gmk (Q5NQE8)
